Pdx1 (pancreatic and duodenal homeobox 1)
Mus musculus, TRRUST v2

Content: regulatory links found by sentence-based text mining and checked by hand

Activated targets (4):
- Ins2 (insulin II): PMID 7568086, 10426567, 10567373, 20886630
- Neurog3 (neurogenin 3): PMID 19487809
- Fam3b (FAM3 metabolism regulating signaling molecule B): PMID 18708173
- Nr5a2 (nuclear receptor subfamily 5, group A, member 2): PMID 12972592

Targets, direction not stated (5):
- Tshz1 (teashirt zinc finger family member 1): PMID 25918232
- Gcg (glucagon): PMID 11825903
- Slc2a2 (solute carrier family 2 (facilitated glucose transporter), member 2): PMID 19651901
- St18 (suppression of tumorigenicity 18): PMID 23236509
- Pax4 (paired box 4): PMID 11825903
